Reaction: UDP (MNXM1102128) + Cyanidin 3-O-beta-D-sambubioside (MNXM1368198) + H(+) (MNXM1) = UDP-alpha-D-xylose (MNXM1363954) + Cyanidin 3-O-glucoside (MNXM1371016)
Mass and charge balanced.

The same reaction in each source database:
- ModelSEED: UDP-xylose + Cyanidin 3-O-glucoside = UDP + Cyanidin 3-O-beta-D-sambubioside
- ModelSEED: UDP-xylose + Cyanidin 3-O-glucoside = UDP + cpd31646

Names: UDP-alpha-D-xylose:cyanidin-3-O-beta-D-glucoside 2'''-O-xylosyltransferase

Source identifiers: ModelSEED rxn40131, ModelSEED rxn44863
MetaNetX MNXR197412
